Pathway figure: Apoptotic cell clearance: basic biology and therapeutic potential
Paper: Apoptotic cell clearance: basic biology and therapeutic potential. Ivan K. H. Poon, et al. Nat Rev Immunol. ;14(3):166-180. PMC4040260, F2
Text mining of the figure suggests these Homo sapiens genes: 107966124, HMGB1, RHOA, SIRPA, CD47
Text mining of the figure suggests these Mus musculus genes: H3, 107966128, Hmgb1, nd, Rhoa, Sirpa, Cd47

Caption: a. Bacterial infection. Following phagocytosis of invading bacteria, neutrophils frequently undergo a form of ‘phagocytosis induced cell death’ (PICD) with subsequent engulfment by surrounding phagocytes, providing a second round of pathogen destruction. The engulfing phagocytes also increase production of pro-resolving lipid mediator release (for example RvD1) with enhanced host-directed bacterial killing. b. Acute inflammation. Reactive oxygen species (ROS) that are produced at sites of acute inflammation impair phagocytosis through the activation of RhoA within phagocytes. Scavenging ROS (for example by using N-acetylcystein; NAC) enhances apoptotic cell clearance. c. Glucocorticoids can potentially augment eosinophil clearance by promoting both eosinophil apoptosis and cell clearance via a protein S–Mer-dependent pathway. d. Atherosclerosis. Impaired engulfment in atherosclerosis is, in part, mediated by increased activity of RhoA and its downstream mediator ROCK, both of which are negative regulators of apoptotic cell engulfment. RhoA inhibition by HMG-CoA reductase inhibitors (statins) or ROCK inhibition seems to have a beneficial effect in atherosclerosis, possibly by regulating engulfment. e. Rheumatoid arthritis. At sites of inflammation, extracellular damage-associated molecular patterns (DAMPs) such as histones and HMGB1 negatively regulate apoptotic cell engulfment by binding to integrins on the surface of phagocytes. Strategies to degrade DAMPs (for example through the degradation of histone H3 by antigen presenting cells (APCs)) can improve apoptotic cell clearance. f. Recognition and uptake of donor apoptotic cells by recipient DCs and macrophages can promote donor-specific tolerance in the recipients and limit allograft rejection. g. Induction of tumour cell death accompanied with CRT and DAMPs exposure can promote DC-mediated engulfment and DC maturation to initiate an anti-tumour immune response. h. Targeting tumour cells with anti-CD47 blocking antibodies or soluble SIRPα variants inhibits CD47-SIRPα interaction and facilitates tumour cell removal by macrophages.
